Automatic matches of the figure's words to Homo sapiens gene names (unchecked): ADH5, ADH1A, ADH6, CD151, ADH4, DDX39B, PGK1, PRRC2A

Caption: Ehrlich pathway and diagram of new expression module for 2-PE synthesis under different promoter strengths. a Ehrlich pathway in yeasts. b Modified cassettes with different promoter strengths. c Diagram of new expression module
Paper: Reconstruction of metabolic module with improved promoter strength increases the productivity of 2-phenylethanol in Saccharomyces cerevisiae. Zhaoyue Wang, et al. Microb Cell Fact. 2018;17:60. PMC5896102, Fig. 1
Pathway figure: Ehrlich pathway and diagram of new expression module for 2-PE synthesis under different promoter strengths
